Pathway figure: Free CA125 promotes ovarian cancer cell migration and tumor metastasis by binding Mesothelin to reduce DKK1 expression and activate the SGK3/FOXO3 pathway.
Paper: Free CA125 promotes ovarian cancer cell migration and tumor metastasis by binding Mesothelin to reduce DKK1 expression and activate the SGK3/FOXO3 pathway. Qianyu Huo, et al. Int J Biol Sci. 2021;17(2):574-588. PMC7893585, F9
Possible Homo sapiens genes, matched automatically to the figure's text: MSLN, DKK1, SGK3

Caption: Schematic diagram of the study. (A) Schematic diagram of the potential mechanism of CA125-induced migration. (B) Schematic diagram of the potential therapeutic mechanism.
